Caption: Phenylpropanoid biosynthesis pathway, with Zhuansihao serving as the control and 071113 as the experimental group. Three main precursor molecules of the lignin polymer are p-coumaroyl-CoA, coniferyl alcohol, and sinapyl alcohol. Among these, coniferyl alcohol and sinapyl alcohol have higher content levels in the dwarf 071113 variety compared to the high-stalk Zhuansihao variety. Additionally, two key enzyme encoding genes, namely Phenylalanine ammonia-lyase (4.3.1.24) and Peroxidase (1.11.1.7), show up-regulation in the dwarf 071113 variety compared to the high-stalk Zhuansihao variety
Paper: Deciphering the Molecular Mechanism of the Intermediate Secondary Growth and Internode Elongation of the Castor Bean (Ricinus communis L.) by the Combined Analysis of the Transcriptome and Metabolome. Yujie Chen, et al. Int J Mol Sci. 2024 Jan;25(2). PMC10816189, F9
Pathway figure: Phenylpropanoid biosynthesis pathway, with Zhuansihao serving as the control and 071113 as the experimental group
